Organism: Homo sapiens
Category: Metabolite Pathway / Drug Action

Description
Chlorprothixene is a first-generation ethanolamine H1-antihistamine. H1-antihistamines interfere with the agonist action of histamine at the H1 receptor and are administered to attenuate inflammatory process in order to treat conditions such as allergic rhinitis, allergic conjunctivitis, and urticaria. Reducing the activity of the NF-κB immune response transcription factor through the phospholipase C and the phosphatidylinositol (PIP2) signalling pathways also decreases antigen presentation and the expression of pro-inflammatory cytokines, cell adhesion molecules, and chemotactic factors. Furthermore, lowering calcium ion concentration leads to increased mast cell stability which reduces further histamine release. First-generation antihistamines readily cross the blood-brain barrier and cause sedation and other adverse central nervous system (CNS) effects (e.g. nervousness and insomnia). Second-generation antihistamines are more selective for H1-receptors of the peripheral nervous system (PNS) and do not cross the blood-brain barrier. Consequently, these newer drugs elicit fewer adverse drug reactions.

Compounds and other labels in the diagram
Antigen; Calcium; Clemastine; diacylglycerol; Doxylamine; Histamine; Inhibition; Inositol 1,4,5-trisphosphate; Phosphatidylinositol 4,5-bisphosphate

References
PMID 22035879, PMID 7913608, PMID 2174351, PMID 29126136, PMID 11118617, PMID 10760467, PMID 9628581, PMID 7945203, PMID 7852357, PMID 7500840, PMID 11176968, PMID 10049321, PMID 8898206, PMID 1385409, PMID 1309651, PMID 7916667, PMID 9880589, PMID 10766861, PMID 10762351

Pathway: Chlorprothixene H1-Antihistamine Immune Response Action Pathway (SMP0175146)